Possible Homo sapiens genes, matched automatically to the figure's text: EGFR, NF1, SRC, MTOR

Caption: EGFR signaling pathway (EGFR—epithelial growth factor receptor, EGFRvIII—Epidermal growth factor receptor variant III, Pi3K—Phosphoinositide 3-kinase, RAS—family of genes involving cellular signal transduction, PTEN—Phosphatase and tensin homolog, NF1—Neurofibromatosis type 1, RAF—serine/threonine-specific protein kinases, MEK—Mitogen-activated protein kinase, ERK—extracellular signal-regulated kinase, AkT—Protein kinase B, mTOR—mammalian target of rapamycin, Src—Proto-oncogene tyrosine-protein kinase, cMyc—c proto-oncogene, NFKB—nuclear factor kappa-light-chain-enhancer of activated B cells, Block arrow—inhibition activity, Point arrow—pathway flow).
Paper: Updated Insights on EGFR Signaling Pathways in Glioma. Alexandru Oprita, et al. Int J Mol Sci. 2021 Jan;22(2):587. PMC7827907, Figure 1
Pathway figure: Updated Insights on EGFR Signaling Pathways in Glioma
